MRPL57 (mitochondrial ribosomal protein 63)
Signalling relations curated in SPIKE. Organism: Homo sapiens.

Interacts with: EPB41 (Y2H) [PMID 17145710]